MNXR200235: reaction in the MetaNetX namespace

Reaction: PMF (MNXM01) [side 1] + 3-alpha-D-mannopyranosyl-alpha-D-mannopyranose (MNXM4325) [side 2] = PMF (MNXM01) [side 2] + 3-alpha-D-mannopyranosyl-alpha-D-mannopyranose (MNXM4325) [side 1]
Mass and charge balanced. Transport between compartments.
Compounds:
- PMF (MNXM01; mnx:PMF), H, charge 1, SMILES [H+]
- 3-alpha-D-mannopyranosyl-alpha-D-mannopyranose (MNXM4325; chebi:61663), C12H22O11, charge 0, SMILES OC[C@H]1O[C@H](O[C@@H]2[C@H](O)[C@@H](O)O[C@H](CO)[C@H]2O)[C@@H](O)[C@@H](O)[C@@H]1O

The same reaction in each source database:
- MetaCyc RXN-23727: alpha-D-mannopyranosyl-(1,3)-alpha-D-mannopyranose [outside] + H+ [inside] => alpha-D-mannopyranosyl-(1,3)-alpha-D-mannopyranose [inside] + H+ [outside]
